Caption: Transcriptional changes in various metabolic pathways in MsWOX13‐2 RNAi genotypes compared to wild‐type. (A) Transcriptional changes under normally watered conditions, and (B) transcriptional changes after waterlogging for 14 days. Boxes depict the extent of log2 fold changes in significantly up‐regulated (green) or down‐regulated (red) differentially expressed genes in each pathway. Myo‐ino, myo‐inositol metabolism; Raf, raffinose metabolism; Tre, trehalose metabolism
Paper: The down‐regulation of MsWOX13‐2 promotes enhanced waterlogging resilience in alfalfa. Udaya Subedi, et al. Plant J. 2025 Aug 20;123(4). PMC12368323, F6
Pathway figure: Transcriptional changes in various metabolic pathways in MsWOX13‐2 RNAi genotypes compared to wild‐type
